Pathway: ubiquinone biosynthesis
Organism: Blastomyces gilchristii (strain SLH14081) (Blastomyces dermatitidis)

Class: Cofactor biosynthesis

Member: Ubiquinone biosynthesis protein COQ4, mitochondrial, gene COQ4, UniProt C5JV83, EC 4.1.1.130
  a 4-hydroxy-3-methoxy-5-(all-trans-polyprenyl)benzoate + H(+) = a 2-methoxy-6-(all-trans-polyprenyl)phenol + CO2 [RHEA:81179]
  Cofactors: Zn(2+)
  Location: Mitochondrion inner membrane; Peripheral membrane protein; Matrix side
  Function: Lyase that catalyzes the C1-decarboxylation of 4-hydroxy-3-methoxy-5-(all-trans-polyprenyl)benzoic acid into 2-methoxy-6-(all-trans-polyprenyl)phenol during ubiquinone biosynthesis.
  Evidence for the pathway: by sequence model
